AMP biosynthesis via salvage pathway in Bordetella parapertussis (strain 12822 / ATCC BAA-587 / NCTC 13253)

Class: Purine metabolism

Sub-pathway: AMP from ADP
Step 1 of 1: Adenylate kinase, gene adk (BPP2560), UniProt Q7W7G0, EC 2.7.4.3
  AMP + ATP = 2 ADP [RHEA:12973]
  Location: Cytoplasm
  Function: Catalyzes the reversible transfer of the terminal phosphate group between ATP and AMP. Plays an important role in cellular energy homeostasis and in adenine nucleotide metabolism.
  Evidence for the pathway: by sequence model

Sub-pathway: AMP from adenine
Step 1 of 1: Adenine phosphoribosyltransferase, gene apt (BPP4020), UniProt Q7W3L2, EC 2.4.2.7
  AMP + diphosphate = 5-phospho-alpha-D-ribose 1-diphosphate + adenine [RHEA:16609]
  Location: Cytoplasm
  Function: Catalyzes a salvage reaction resulting in the formation of AMP, that is energically less costly than de novo synthesis.
  Evidence for the pathway: by sequence model
